# Niguldipine
KEGG compound C11236
Also called: Dexniguldipine

Properties:
  Formula: C36H39N3O6
  Exact mass: 609.2839
  Mol weight: 609.7114

Cross-references:
  CAS: 102993-22-6
  PubChem: 13415
  ChEBI: 7572
  NIKKAJI: J484.606K
